Organism: Thermodesulfovibrio yellowstonii (strain ATCC 51303 / DSM 11347 / YP87)

Sub-pathway: L-histidine from 5-phospho-alpha-D-ribose 1-diphosphate
Step 1 of 9: ATP phosphoribosyltransferase, gene hisG (THEYE_A0436), UniProt B5YJ68, EC 2.4.2.17
  1-(5-phospho-beta-D-ribosyl)-ATP + diphosphate = 5-phospho-alpha-D-ribose 1-diphosphate + ATP [RHEA:18473]
  Cofactors: Mg(2+)
  Regulation: Feedback inhibited by histidine.
  Location: Cytoplasm
  Evidence for the pathway: by sequence model
Step 4 of 9: 1-(5-phosphoribosyl)-5-[(5-phosphoribosylamino)methylideneamino] imidazole-4-carboxamide isomerase, gene hisA (THEYE_A1955), UniProt B5YIB4, EC 5.3.1.16
  1-(5-phospho-beta-D-ribosyl)-5-[(5-phospho-beta-D-ribosylamino)methylideneamino]imidazole-4-carboxamide = 5-[(5-phospho-1-deoxy-D-ribulos-1-ylimino)methylamino]-1-(5-phospho-beta-D-ribosyl)imidazole-4-carboxamide [RHEA:15469]
  Location: Cytoplasm
  Evidence for the pathway: by sequence model
Step 5 of 9: Imidazole glycerol phosphate synthase subunit HisF, gene hisF (THEYE_A1958), UniProt B5YIB7, EC 4.3.2.10
  5-[(5-phospho-1-deoxy-D-ribulos-1-ylimino)methylamino]-1-(5-phospho-beta-D-ribosyl)imidazole-4-carboxamide + L-glutamine = D-erythro-1-(imidazol-4-yl)glycerol 3-phosphate + 5-amino-1-(5-phospho-beta-D-ribosyl)imidazole-4-carboxamide + L-glutamate + H(+) [RHEA:24793]
  Location: Cytoplasm
  Evidence for the pathway: by sequence model
Step 6 of 9: Imidazoleglycerol-phosphate dehydratase, gene hisB (THEYE_A0970), UniProt B5YKN8, EC 4.2.1.19
  D-erythro-1-(imidazol-4-yl)glycerol 3-phosphate = 3-(imidazol-4-yl)-2-oxopropyl phosphate + H2O [RHEA:11040]
  Location: Cytoplasm
  Evidence for the pathway: by sequence model

Pathway: L-histidine biosynthesis (amino-acid biosynthesis) in Thermodesulfovibrio yellowstonii (strain ATCC 51303 / DSM 11347 / YP87).
